FOXO3 (Homo sapiens): relations recorded in INOH
The pairs below are inferred automatically from reactions and complexes. Any citations are for those, not for the pair itself. Where INOH names a whole class, such as kinases, every member is listed, tested or not.

FOXO3 has its phosphorylation controlled by AKT1 [PMID 10102273, 10358075, 10910908, 10995739, 11154281, 11875118 and 88 more]; AKT2 [PMID 10102273, 10358075, 11875118, 12857750, 14981546, 15005655 and 12 more]; AKT3 [PMID 10102273, 10358075, 11875118, 12857750, 14981546, 15005655 and 12 more].
FOXO3 has its state changed by AKT1 [PMID 10102273, 10358075, 10910908, 10995739, 11154281, 11875118 and 90 more].